Protein: BRAF (B-Raf proto-oncogene, serine/threonine kinase)
Organism: Homo sapiens
Source: PhosphoSitePlus regulatory sites
Protein type: EC 2.7.11.1; KINASE; Kinase, protein; Oncoprotein; Protein kinase, Ser/Thr (non-receptor); Protein kinase, TKL
UniProt: P15056

Modified sites with a known effect (18):
- S151 phosphorylation: VARSNPKsPQKPIVR | function: molecular association, regulation | process: signaling pathway regulation; cell growth, altered | protein binding: NRas (disrupted); RAF1 (disrupted) | note: MAPK pathway | PMID 19933846; 21478863
- S365 phosphorylation: GQRDRSSsAPNVHIN | function: molecular association, regulation; enzymatic activity, inhibited | process: transcription, induced; cell growth, altered | protein binding: 14-3-3 beta (induced) | PMID 10869359; 11293329; 18451171; 37625591
- T401 phosphorylation: STTGLSAtPPASLPG | function: molecular association, regulation; enzymatic activity, inhibited | process: cell growth, altered | protein binding: RAF1 (disrupted) | PMID 19933846; 21135229
- S429 phosphorylation: PQRERKSsSSSEDRN | function: enzymatic activity, inhibited | process: transcription, induced; cell growth, altered | PMID 10869359; 11293329; 18451171
- T440 phosphorylation: EDRNRMKtLGRRDSS | function: enzymatic activity, inhibited | PMID 10869359; 11293329
- S446 phosphorylation: KTLGRRDsSDDWEIP | function: molecular association, regulation; protein conformation; enzymatic activity, induced | process: carcinogenesis, induced; cell growth, induced | protein binding: HRas (induced); BRAF (effect not reported) | PMID 15710605; 16803888; 19050761; 35173310
- S465 phosphorylation: TVGQRIGsGSFGTVY | domain PK_Tyr_Ser-Thr | function: molecular association, regulation; activity, inhibited | protein binding: BRAF (disrupted) | PMID 31929109
- S467 phosphorylation: GQRIGSGsFGTVYKG | domain PK_Tyr_Ser-Thr | function: molecular association, regulation; activity, inhibited | protein binding: BRAF (disrupted) | PMID 31929109
- K578 ubiquitylation: SIIHRDLkSNNIFLH | domain PK_Tyr_Ser-Thr | process: carcinogenesis, induced; cell growth, induced; transcription, induced | note: phosphorylation at T599 and S602 and K578 ubiquitination mediate ERK activation | PMID 23907581
- S579 phosphorylation: IIHRDLKsNNIFLHE | domain PK_Tyr_Ser-Thr | function: enzymatic activity, induced | note: mutation of T481 is less profound of an effect.  B-Raf S579 shows similar effects to Raf1 S471.; Mutation of Raf1 S471 abolishes kinase activity and EGF-induced activity | PMID 16093354
- T599 phosphorylation: IGDFGLAtVKSRWSG | domain PK_Tyr_Ser-Thr | function: molecular association, regulation; protein conformation; enzymatic activity, induced | process: carcinogenesis, induced; cell differentiation, altered; cell growth, induced; transcription, induced; transcription, altered; cell growth, altered | protein binding: BRAF (effect not reported) | note: phosphorylation at T599 and S602 and K578 ubiquitination mediate ERK activation | PMID 11032810; 11293329; 15035987; 15710605; 18451171; 23907581; 26657898
- K601 acetylation: DFGLATVkSRWSGSH | domain PK_Tyr_Ser-Thr | function: molecular association, regulation; enzymatic activity, induced | process: carcinogenesis, induced | protein binding: BRAF (induced); KSR (induced); RAF1 (induced); RKIP (disrupted) | note: facilitates melanoma tumorigenesis,dimerization | PMID 35045286
- S602 phosphorylation: FGLATVKsRWSGSHQ | domain PK_Tyr_Ser-Thr | function: molecular association, regulation; protein conformation; enzymatic activity, induced | process: carcinogenesis, induced; cell differentiation, altered; cell growth, induced; transcription, induced; transcription, altered; cell growth, altered | protein binding: BRAF (effect not reported) | note: phosphorylation at T599 and S602 and K578 ubiquitination mediate ERK activation | PMID 11032810; 11293329; 15710605; 18451171; 23907581; 26657898
- S614 phosphorylation: SHQFEQLsGSILWMA | domain PK_Tyr_Ser-Thr | function: molecular association, regulation; enzymatic activity, inhibited | protein binding: MEK1 (disrupted) | PMID 27345148
- S729 phosphorylation: PKIHRSAsEPSLNRA | function: protein stabilization; molecular association, regulation; enzymatic activity, induced | process: cell cycle regulation; cell differentiation, altered; cell growth, inhibited; cell growth, altered | protein binding: 14-3-3 beta (induced); KSR (induced); RAF1 (induced) | PMID 10660530; 19933846; 24095280; 31929109; 37625591
- S732 phosphorylation: HRSASEPsLNRAGFQ | function: molecular association, regulation; phosphorylation | protein binding: BRAF (disrupted); 14-3-3 beta (disrupted) | note: inhibits phosphorylation of itself at T599 and also MEK phosphorylation | PMID 37625591
- S750 phosphorylation: FSLYACAsPKTPIQA | function: molecular association, regulation | process: cell growth, altered | protein binding: RAF1 (disrupted) | PMID 19933846
- T753 phosphorylation: YACASPKtPIQAGGY | function: molecular association, regulation | process: cell growth, altered | protein binding: RAF1 (disrupted) | PMID 16508002; 19933846
